Category: Vasopressin and oxytocin receptors
Organism: Homo sapiens
Source: scConnect, family

Members (4):
AVPR1A, AVPR1B, AVPR2, OXTR